PDZK1-PLCB3-SSTR2 complex
Homo sapiens, CORUM

Phospholipase C-beta (PLC-beta) is a key molecule in G protein-coupled receptor (GPCR)-mediated signaling. The formation of complexes between somatostatin receptors (SSTRs 1-5), PDZK1 (PDZ domain-containing 1), and PLC-beta3 is essential for the specific activation of PLC-beta3 and the subsequent physiologic responses by somatostatin (SST).

Functions: G protein-coupled receptor signaling pathway; type 2 somatostatin receptor binding; somatostatin signaling pathway
Cell line: HEK293 cells
Purification: coimmunoprecipitation; far western blotting; pull down
Reference: PMID 22528496

Subunits (3):
- PDZK1 (PDZ domain containing 1): Na(+)/H(+) exchange regulatory cofactor NHE-RF3
- PLCB3 (phospholipase C beta 3): 1-phosphatidylinositol 4,5-bisphosphate phosphodiesterase beta-3
- SSTR2 (somatostatin receptor 2): Somatostatin receptor type 2
